Maltodextrin (cpd11976) in ModelSEED biochemistry

formula C12H20O10R2, charge 0, mass 666.0

Synonyms: Linear maltodextrin; Maltodextrin(n); Maltodextrin(n-2); linear maltodextrin; n+2 Maltodextrin

KEGG C01935

Formed in:
- H2O + Starch <=> Maltose + Maltodextrin (rxn06097, EC 3.2.1.2)
- H2O + Cyclomaltodextrin <=> Maltodextrin (rxn06316, EC 3.2.1.54)
- H2O + glycogen(n) <=> Maltodextrin + glycogen(n-m) (rxn11106)
- H2O [inside] + ATP [inside] + Maltodextrin [outside] => ADP [inside] + Phosphate [inside] + H+ [inside] + Maltodextrin [inside] (rxn11140)
- H2O + Starch <=> alpha-Maltose + Maltodextrin (rxn15299, EC 3.2.1.2)
- Starch <=> Maltose + Maltodextrin (rxn39324)